Pathway figure: Canonical and Non-canonical Signaling Pathways of D-serine
Paper: D-serine: A Multitalented Neuromodulator in Brain Function, Systemic Homeostasis, and Disease. Jing Wang, et al. Cell Mol Neurobiol. 2026 Dec;46(NA). PMC12992856, F2
Candidate Mus musculus genes, from OCR of the figure and alias matching: Glud1, It, Pt

Caption: Canonical and Non-canonical Signaling Pathways of D-serine. This illustration depicts the diverse signaling repertoire of D-serine, including its canonical role as a co-agonist for synaptic GluN1/GluN2 NMDA receptors, its modulatory effects on intrinsic neuronal excitability, its action as a ligand for the orphan receptor GluD1 to regulate synapse stability, and its direct gating of unconventional GluN1/GluN3 receptors in peripheral organs like the gut
